Cycloserine (JP19/USP/INN)
KEGG drug D00877
Also called: Seromycin (TN)

Properties
  Formula: C3H6N2O2
  Exact mass: 102.0429
  Mol weight: 102.09
  Source: Streptomyces lavendulae, Streptomyces roseochromogenes

Efficacy
  Antibacterial (tuberculostatic), Cell wall biosynthesis inhibitor

Diseases
  Tuberculosis

Targets
  D-alanine-D-alanine ligase
  alanine racemase

Pathways of the targets
  Peptidoglycan biosynthesis (ko00550)

Class
  Antibacterial
  DG01966  Antitubercular

Classification
  Anatomical Therapeutic Chemical (ATC) classification > J ANTIINFECTIVES FOR SYSTEMIC USE > J04 ANTIMYCOBACTERIALS > J04A DRUGS FOR TREATMENT OF TUBERCULOSIS > J04AB Antibiotics > J04AB01 Cycloserine
  USP drug classification > Antimycobacterials > Antituberculars > Cycloserine
  Therapeutic category of drugs in Japan > 6  Agents against pathologic organisms and parasites > 61  Antibiotics > 616  Acting mainly on acid-fast bacteria > 6162  Cycloserines
  Drug groups > Antibacterial > DG01966  Antitubercular
  Antimicrobials > Antibacterials > Cell wall biosynthesis inhibitor, other > Other peptidoglycan biosynthesis inhibitor
  Antimicrobials abbreviations > Antibacterials > Cell wall biosynthesis inhibitor, other > Other peptidoglycan biosynthesis inhibitor
  Drugs listed in the Japanese Pharmacopoeia > Chemicals

Comment
  Natural product
  Same as: C08057
  Therapeutic category: 6162
  ATC code: J04AB01
  Product: D00877<JP/US>

Cross-references
  CAS: 68-41-7
  PubChem: 7847941
  ChEBI: 40009
  PDB-CCD: 4AX[PDBj]
  LigandBox: D00877
  J-GLOBAL: J8.592H
